MNXR171041: reaction in the MetaNetX namespace

Reaction: H(+) + tetracosanoate + glycerol = 1-tetracosanoylglycerol + H2O
Mass and charge balanced.

The same reaction in each source database:
- Rhea 58096: 1-tetracosanoylglycerol + H2O = tetracosanoate + glycerol + H(+)
